Pathway figure: Axon growth by purinergic receptors
Paper: Neuronal and glial purinergic receptors functions in neuron development and brain disease. Ana del Puerto, et al. Front Cell Neurosci. 2013;7:197. PMC3808753, FIGURE 2

Caption: Modulation of axon growth by purinergic receptors. (A) Schematic representation of the coordination of purinergic receptors and purines during the modulation of axon elongation in hippocampal neurons. Both ADP acting on P2Y1 and P2Y13 receptors, and ATP acting through P2X7 receptors, modulate adenylyl cyclase type 5 activity (AC5) in a coordinated manner. This coordinated signaling through AC5 serves to modulate cAMP intracellular concentrations and the activity of the PI3K-Akt-GSK3α/β signaling pathway, the latter controlling axon elongation in hippocampal neurons (adapted from). (B) Axon elongation depends on the extracellular concentration of ATP. High extracellular concentrations of ATP provoked by cell damage, programed apoptosis, or other physiological and/or pathological conditions diminish axon elongation. However, in the absence of high extracellular concentrations of ATP, ADP can trigger P2Y1 receptors and promote axon elongation. The balance between the extracellular concentrations of purines and the activity of purinergic receptors modulates axonal elongation.
